Left side:
- an N-(fatty acyl)-glycine [N-(fatty acyl)-glycine(1−)]: CHEBI:149742; formula C3H3NO3R, charge -1; SMILES *C(=O)NCC(=O)[O-]
- H2O [water]: CHEBI:15377; formula H2O, charge 0; SMILES O
Right side:
- a fatty acid [fatty acid anion]: CHEBI:28868; formula CO2R, charge -1; SMILES *C(=O)[O-]
- glycine [glycine zwitterion]: CHEBI:57305; formula C2H5NO2, charge 0; SMILES [NH3+]CC(=O)[O-]
Reaction SMILES (left to right): *C(=O)NCC(=O)[O-].[H]O[H]>>*C(=O)[O-].[NH3+]CC(=O)[O-]
Status: approved, chemically balanced.

Literature: PMID:32271712

These participants make up RHEA:49796: an N-(fatty acyl)-glycine + H2O = a fatty acid + glycine
Gene Ontology function: GO:0004046 aminoacylase activity
Specific form of: an N-fatty-acyl-L-alpha-amino acid + H2O = an L-alpha-amino acid + a fatty acid (RHEA:52628)
General form of 3 reaction(s):
- hexacosanoate + glycine = N-hexacosanoylglycine + H2O (RHEA:47124)
- (9Z)-octadecenoate + glycine = N-(9Z-octadecenoyl)glycine + H2O (RHEA:51316)
- N-(5Z,8Z,11Z,14Z)-eicosatetraenoyl-glycine + H2O = (5Z,8Z,11Z,14Z)-eicosatetraenoate + glycine (RHEA:64108)
